Transcription factor: TGFA (transforming growth factor alpha)
Species: Homo sapiens
Database: OmniPath curated transcription factor targets

Targets, with the resources that list them (2):
- EPAS1 (endothelial PAS domain protein 1): KEGG
- HLF (HLF transcription factor, PAR bZIP family member): KEGG
